Agmatine biosynthesis in Pyrobaculum aerophilum (strain ATCC 51768 / DSM 7523 / JCM 9630 / CIP 104966 / NBRC 100827 / IM2)

Class: Amine and polyamine biosynthesis

Sub-pathway: agmatine from L-arginine
Step 1 of 1: Arginine decarboxylase proenzyme, gene PAE1749, UniProt Q8ZWK3, EC 4.1.1.19
  L-arginine + H(+) = agmatine + CO2 [RHEA:17641]
  Cofactors: pyruvate
  Evidence for the pathway: by sequence model
